Regulator: CCT365623 (hydrochloride)
Type: chemical
Organism: Homo sapiens
Identifier: CID:139266765

Targets:
- CCT365623 (hydrochloride) (chemical) down-regulates the activity of LOX by chemical inhibition. PMID 31070916